CCL14: pathway-derived functional interactions
Reactome functional interaction network. Organism: Homo sapiens.

- CCL14 is acted on by [expression control] HDAC2, MYC, SMARCA4.